Organism: Homo sapiens
Source: UbiBrowser, known E3 ligase substrates

Substrates (7):
- ARHGEF11 (Rho guanine nucleotide exchange factor 11): PMID 22199232
- BECN1 (beclin 1): PMID 26687681
- CORO7 (coronin 7): PMID 22199232
- DAPK1 (death associated protein kinase 1): PMID 20389280
- PIK3C3 (phosphatidylinositol 3-kinase catalytic subunit type 3): PMID 26687681
- PML (PML nuclear body scaffold): PMID 31279627, 21840486
- ULK1 (unc-51 like autophagy activating kinase 1): PMID 26687681

E3 family: BTB_3
E3 ubiquitin ligase: KLHL20 (kelch like family member 20)
